Reaction: O2 + L-Tyrosyl-[pcp] <-> H2O + beta-Hydroxy-L-tyrosyl-[pcp] (SABIO-RK)